Fermentation to Acetate

ModelSEED biochemistry holds 66 reactions in this class.

Broader classes: Fermentation to Short-Chain Fatty Acids; ; Carboxylate Degradation; Generation of Precursor Metabolite and Energy; Degradation/Utilization/Assimilation

Narrower classes: Acetaldehyde Biosynthesis; Pyruvate Fermentation to Acetate; pyruvate fermentation to lactate

Pathways whose reactions all fall in this class (40):
- acetaldehyde biosynthesis I (1 reactions)
- acetaldehyde biosynthesis II (1 reactions)
- acetate and ATP formation from acetyl-CoA I (2 reactions)
- acetate and ATP formation from acetyl-CoA II (1 reactions)
- acetate formation from acetyl-CoA (succinate) (1 reactions)
- acetylene degradation (5 reactions)
- Bifidobacterium shunt (20 reactions)
- D-sorbitol biosynthesis I (3 reactions)
- D-sorbitol degradation II (2 reactions)
- ethanol degradation I (2 reactions)
- glycolysis I (from glucose 6-phosphate) (15 reactions)
- glycolysis II (from fructose 6-phosphate) (12 reactions)
- glycolysis III (from glucose) (14 reactions)
- hexitol fermentation to lactate, formate, ethanol and acetate (21 reactions)
- homolactic fermentation (15 reactions)
- L-alanine biosynthesis II (1 reactions)
- L-alanine degradation II (to D-lactate) (3 reactions)
- L-alanine degradation III (1 reactions)
- L-alanine fermentation to propanoate and acetate (12 reactions)
- L-glutamate degradation I (1 reactions)
- L-glutamate degradation V (via hydroxyglutarate) (12 reactions)
- L-lysine fermentation to acetate and butanoate (11 reactions)
- mannitol degradation I (1 reactions)
- pyruvate fermentation to acetate and alanine (4 reactions)
- pyruvate fermentation to acetate and lactate I (4 reactions)
- pyruvate fermentation to acetate and lactate II (5 reactions)
- pyruvate fermentation to acetate I (4 reactions)
- pyruvate fermentation to acetate II (3 reactions)
- pyruvate fermentation to acetate III (3 reactions)
- pyruvate fermentation to acetate IV (3 reactions)
- pyruvate fermentation to acetate V (3 reactions)
- pyruvate fermentation to acetate VI (4 reactions)
- pyruvate fermentation to acetate VII (4 reactions)
- pyruvate fermentation to acetate VIII (2 reactions)
- pyruvate fermentation to ethanol I (3 reactions)
- pyruvate fermentation to ethanol II (2 reactions)
- pyruvate fermentation to ethanol III (4 reactions)
- pyruvate fermentation to lactate (1 reactions)
- pyruvate fermentation to propanoate II (acrylate pathway) (5 reactions)
- reductive monocarboxylic acid cycle (3 reactions)